MNXR143543: aryl-formylamine amidohydrolase

Reaction: 5-hydroxy-L-kynurenine + H(+) + formate = 5-hydroxy-N-formyl-L-kynurenine + H2O
Mass and charge balanced.
EC numbers: 3.5.1.9 (arylformamidase)

The same reaction in each source database:
- KEGG R04911 (aryl-formylamine amidohydrolase): 5-Hydroxy-N-formylkynurenine + H2O <=> 5-Hydroxykynurenine + Formate
- ModelSEED rxn03362 (Aryl-formylamine amidohydrolase; R04911): H2O + 5-Hydroxy-N-formylkynurenine = Formate + H+ + 5-Hydroxykynurenine
- VMH HMR_6717: Water + 5-hydroxy-N-formylkynurenine => h + 5-hydroxykynurenine + Formate
